A drug group

Class
- Anti-inflammatory
- DG01955  Corticosteroid
- DG02068  Glucocorticoid
- Metabolizing enzyme substrate
- DG01633  CYP3A/CYP3A4 substrate

Name of this drug group: Hydrocortisone
KEGG drug group DG00012

Members
- D00088  Hydrocortisone (JP19/USP/INN)  <JP/US>
- D00165  Hydrocortisone acetate (JP19/USP)  <US>
- D00976  Hydrocortisone cypionate
- D00977  Hydrocortisone sodium phosphate (JP19/USP)  <JP>
- D00978  Hydrocortisone sodium succinate (JP19/USP)  <JP/US>
- D01442  Hydrocortisone succinate (JP19)
- D01619  Hydrocortisone butyrate (JP19/USP)  <JP/US>
- D01886  Hydrocortisone probutate (USAN); Hydrocortisone butyrate propionate (JAN)  <JP>
- D02288  Hydrocortisone valerate (USP)  <US>
- D04467  Hydrocortisone hemisuccinate (USP)
- D06876  Hydrocortisone aceponate (INN)
- D09796  Hydrocortisone caproate (JAN)

Comment
- ATC code: A01AC03 A07EA02 C05AA01 D07AA02 D07XA01 H02AB09 S01BA02 S01CB03 S02BA01
